# Hyaluronan and proteoglycan link protein 1 (gene HAPLN1, UniProt P10915, HMDBP10898, locus 5q14.3); also called Cartilage-link protein, Cartilage-linking protein 1, Proteoglycan link protein

Organism: Homo sapiens
Location: Secreted; extracellular space; extracellular matrix
General function: Involved in binding
Specific function: Stabilizes the aggregates of proteoglycan monomers with hyaluronic acid in the extracellular cartilage matrix
Domains: V-set (PF07686), Xlink (PF00193)

## Associated metabolites
Hyaluronic acid

## Gene Ontology
Function: binding; pattern binding; polysaccharide binding; glycosaminoglycan binding; hyaluronic acid binding
Process: cellular process; cell adhesion

## References
PMID 14702039, PMID 15489334, PMID 16959974, PMID 2320422, PMID 2336413, PMID 2286376, PMID 2030970, PMID 11027579, PMID 12663660